5-Methylcytosine (cpd01587) in ModelSEED biochemistry

formula C5H7N3O, charge 0, mass 125.0; SMILES Cc1c[nH]c(=O)nc1N; InChIKey LRSASMSXMSNRBT-UHFFFAOYSA-N

Synonyms: 2(1H)-Pyrimidinone, 4-amino-5-methyl-; 4-Amino-5-methyl-2-pyrimidinol; 4-amino-5-methyl-2(1H)-pyrimidinone; 4-amino-5-methylpyrimidin-2(1H)-one; Cytosine, 5-methyl-; Cytosine, 5-methyl- (VAN)

KEGG C02376; MetaCyc CPD0-2018; ChEBI 27551; BiGG 5mcsn

Formed in:
- S-Adenosyl-L-methionine + Cytosine <=> S-Adenosyl-homocysteine + H+ + 5-Methylcytosine (rxn09888, EC 2.1.1.37)
Consumed in:
- H2O + H+ + 5-Methylcytosine => NH3 + Thymine (rxn01025, EC 3.5.4.1)